human (part 1 of 2)
Organism: Homo sapiens
Source: PanglaoDB, flag

Members (4318):
1. 2, A1CF, A2M, A4GALT, AAK1, AANAT, AARD, AATF, ABAT, ABCA1, ABCA13, ABCA3, ABCB1, ABCB4, ABCB9, ABCC2, ABCC3, ABCC4, ABCC5, ABCC8, ABCC9, ABCD3, ABCG2, ABCG5, ABCG8, ABHD11, ABHD16A, ABHD2, ABHD3, ABI3, ABLIM3, ABR, ACADM, ACADSB, ACADVL, ACAN, ACAT2, ACBD5, ACBD7, ACE, ACER2, ACER3, ACHE, ACKR1, ACKR2, ACKR3, ACLY, ACO2, ACP5, ACR
2. ACSBG1, ACSL1, ACSL4, ACSL5, ACSL6, ACSM4, ACSS2, ACTA1, ACTA2, ACTC1, ACTG2, ACTN1, ACTN2, ACTN3, ACTRT2, ACVR1C, ACVRL1, ACYP1, ADA2, ADAM10, ADAM12, ADAM19, ADAM21, ADAM28, ADAM33, ADAM8, ADAMDEC1, ADAMTS1, ADAMTS10, ADAMTS13, ADAMTS14, ADAMTS4, ADAMTS5, ADAMTS6, ADAMTS9, ADAMTSL4, ADARB1, ADCY1, ADCY8, ADCYAP1, ADD2, ADGRA1, ADGRB1, ADGRD1, ADGRE1, ADGRE5, ADGRF5, ADGRG1, ADGRG4, ADGRG5
3. ADGRL2, ADGRL4, ADH7, ADIPOQ, ADIPOR1, ADIPOR2, ADIRF, ADM, ADM2, ADORA2A, ADORA2B, ADORA3, ADPGK, ADPRHL1, ADRA1B, ADRB1, ADRB2, ADRB3, AEBP1, AFF3, AFP, AGA, AGAP1, AGER, AGPAT1, AGR2, AGRP, AGT, AGTR1, AGXT2, AHDC1, AHNAK2, AHR, AHSG, AHSP, AIF1, AIF1L, AIM2, AJUBA, AK1, AK4, AK7, AK8, AKAP12, AKAP4, AKAP5, AKAP7, AKAP8L, AKR1B10, AKR1C1
4. AKR1C3, AKT1, AKT2, ALAD, ALAS2, ALB, ALCAM, ALDH1A1, ALDH1A2, ALDH1A3, ALDH1L1, ALDH2, ALDH6A1, ALDOB, ALDOC, ALKBH7, ALOX12, ALOX15, ALOX5, ALOX5AP, ALPI, ALPK3, ALPL, ALPP, ALX4, AMBP, AMH, AMHR2, AMIGO2, AMOTL2, AMPD1, AMY2B, ANG, ANGPT1, ANGPT2, ANGPT4, ANGPTL2, ANGPTL4, ANKRD1, ANKRD2, ANKRD30A, ANKRD7, ANLN, ANO1, ANO2, ANO6, ANPEP, ANXA1, ANXA10, ANXA11
5. ANXA13, ANXA4, ANXA5, ANXA8, AOAH, AOC3, AP1S3, APBB1IP, APC, APELA, APH1B, APLN, APLNR, APOA1, APOA2, APOA4, APOA5, APOB, APOBEC1, APOBEC2, APOBEC3A, APOC1, APOC3, APOD, APOE, APOH, APOL6, APOLD1, APOM, APPL2, AQP1, AQP10, AQP11, AQP2, AQP3, AQP4, AQP5, AQP6, AQP7, AQP8, AQP9, AR, ARAP1, ARAP3, ARC, AREG, ARG1, ARG2, ARHGAP10, ARHGAP15
6. ARHGAP21, ARHGAP24, ARHGAP26, ARHGAP45, ARHGAP9, ARHGDIB, ARHGDIG, ARHGEF1, ARHGEF15, ARHGEF28, ARID3A, ARID4A, ARID5A, ARID5B, ARL11, ARL4D, ARL6, ARMCX3, ARNT, ARRDC2, ARSG, ART3, ARVCF, ARX, ASAP3, ASB2, ASB4, ASB5, ASCL1, ASCL2, ASCL3, ASGR1, ASIC1, ASIC3, ASIC5, ASL, ASMT, ASNS, ASPA, ASPM, ASPN, ASPRV1, ASS1, ASTN1, ATF4, ATF5, ATF6B, ATG12, ATG16L1, ATG4B
7. ATIC, ATL1, ATL2, ATL3, ATOH1, ATP13A2, ATP13A5, ATP2A2, ATP2A3, ATP2B2, ATP2C2, ATP4B, ATP5MK, ATP6V0A1, ATP6V0D2, ATP6V1B1, ATP6V1C2, ATP6V1G3, ATP6V1H, ATP7A, ATP7B, ATP8A1, ATRX, ATXN1, ATXN8OS, AURKB, AVIL, AVP, AVPI1, AVPR1A, AVPR2, AXIN2, AXL, AZGP1, AZU1, B3GALT1, B3GALT2, B3GAT1, B3GAT2, B4GALNT1, B9D1, BAALC, BACE1, BACE2, BACH2, BAG3, BAIAP3, BANK1, BARHL2, BARX2
8. BATF3, BBC3, BBS10, BCAM, BCAR3, BCAS1, BCAT1, BCAT2, BCHE, BCL11A, BCL11B, BCL2, BCL2L14, BCL3, BCL6, BCL7A, BDKRB1, BDKRB2, BDNF, BDP1, BEND5, BEST4, BEX1, BEX2, BGLAP, BGN, BHLHA15, BHLHE41, BHMT, BICD2, BIN2, BIRC2, BIRC3, BIRC5, BLK, BLNK, BMI1, BMP1, BMP2, BMP4, BMP5, BMP6, BMP7, BMPR2, BMX, BNC2, BNIP3, BOK, BORCS7, BPGM
9. BPIFA1, BRAF, BRCA1, BRINP1, BST1, BST2, BTBD10, BTBD17, BTG1, BTK, BTLA, BTN1A1, BTN2A2, BTN3A1, BTNL9, BYSL, C1QA, C1QB, C1QC, C1QL1, C1QTNF1, C1S, C1orf53, C1orf54, C2, C2orf88, C3, C3AR1, C4B, C5AR1, C7, CA1, CA2, CA3, CA4, CABLES1, CABP5, CABS1, CACNA1B, CACNA1D, CACNA1E, CACNA1F, CACNA1I, CACNA2D1, CACNA2D2, CACNA2D3, CACNA2D4, CACNB1, CACNB3, CACNB4
10. CACNG2, CACNG5, CACNG7, CADM1, CADM4, CADPS2, CALB1, CALB2, CALCA, CALCB, CALCR, CALCRL, CALD1, CALML4, CALML5, CALN1, CAMK2A, CAMK2B, CAMK2D, CAMK2N1, CAMK4, CAMKV, CAMP, CAPN1, CAPZA3, CARD10, CARD6, CARM1, CARNS1, CARTPT, CASK, CASP6, CASQ2, CASR, CASZ1, CATIP, CATSPERZ, CAV1, CAV3, CAVIN1, CAVIN2, CBARP, CBLN1, CBR1, CBS, CBX3, CBX4, CBY2, CCDC136, CCDC141
11. CCDC17, CCDC181, CCDC184, CCDC28B, CCDC30, CCDC39, CCDC54, CCDC85C, CCDC91, CCDC92, CCK, CCKAR, CCKBR, CCL11, CCL14, CCL17, CCL19, CCL2, CCL20, CCL22, CCL23, CCL24, CCL25, CCL3, CCL4, CCL4L1, CCL5, CCL7, CCM2, CCN1, CCN2, CCN3, CCN4, CCN5, CCNA2, CCNB1, CCND2, CCR1, CCR10, CCR2, CCR3, CCR4, CCR5, CCR6, CCR7, CCR8, CCR9, CCRL2, CD109, CD14
12. CD160, CD163, CD163L1, CD177, CD180, CD19, CD1A, CD1B, CD1C, CD1D, CD2, CD200, CD200R1, CD207, CD209, CD22, CD226, CD24, CD244, CD247, CD248, CD27, CD274, CD28, CD2AP, CD300A, CD300E, CD300LG, CD33, CD34, CD36, CD37, CD38, CD3D, CD3E, CD3G, CD4, CD40, CD40LG, CD44, CD46, CD47, CD48, CD5, CD52, CD53, CD55, CD59, CD5L, CD6
13. CD68, CD69, CD7, CD70, CD72, CD74, CD79A, CD79B, CD80, CD81, CD82, CD83, CD84, CD86, CD8A, CD8B, CD9, CD93, CD99, CDC42BPA, CDC42BPB, CDC42EP4, CDC42EP5, CDCP1, CDH1, CDH11, CDH13, CDH15, CDH16, CDH17, CDH19, CDH2, CDH3, CDH4, CDH5, CDH6, CDH9, CDHR1, CDHR2, CDK14, CDK17, CDK5, CDK8, CDKL1, CDKL5, CDKN1C, CDKN2A, CDKN2D, CDO1, CDON
14. CDRT4, CDX1, CDX2, CEACAM1, CEACAM5, CEACAM8, CEBPA, CEBPB, CEBPD, CEL, CELA1, CELA2A, CELA3A, CELA3B, CELF6, CELSR2, CENPA, CENPF, CERK, CERS5, CETN1, CFAP126, CFAP44, CFAP54, CFAP65, CFB, CFD, CFP, CFTR, CGA, CGB8, CHAD, CHAT, CHD6, CHEK1, CHEK2, CHGA, CHGB, CHIA, CHIT1, CHKA, CHMP1A, CHN1, CHN2, CHODL, CHRM3, CHRNA3, CHRNA6, CHRNB3, CHRNB4
15. CHST1, CHST12, CHSY1, CIB1, CIB2, CIBAR2, CIDEA, CIDEC, CILP, CIMAP1B, CIMAP3, CIMIP2B, CIMIP4, CITED1, CITED4, CKAP2, CKAP2L, CKAP4, CKB, CKM, CKMT2, CLASP2, CLCA1, CLCNKA, CLCNKB, CLDN1, CLDN10, CLDN11, CLDN14, CLDN15, CLDN16, CLDN18, CLDN19, CLDN2, CLDN4, CLDN5, CLDN6, CLDN7, CLDN8, CLDN9, CLEC10A, CLEC12A, CLEC14A, CLEC1A, CLEC1B, CLEC2D, CLEC3B, CLEC4C, CLEC4D, CLEC4E
16. CLEC4F, CLEC4G, CLEC7A, CLEC9A, CLGN, CLIC3, CLIC4, CLIC5, CLIC6, CLOCK, CLPS, CLSTN2, CLSTN3, CLU, CMA1, CMIP, CMKLR1, CMTM5, CMTM6, CMTM8, CNGA1, CNGA2, CNGA3, CNGA4, CNGB1, CNN1, CNP, CNPPD1, CNPY1, CNR1, CNR2, CNRIP1, CNTF, CNTN4, CNTNAP2, COBL, COBLL1, COG7, COL10A1, COL11A1, COL11A2, COL12A1, COL13A1, COL14A1, COL15A1, COL18A1, COL1A1, COL1A2, COL20A1, COL22A1
17. COL23A1, COL25A1, COL2A1, COL3A1, COL4A1, COL4A2, COL4A3, COL4A4, COL4A5, COL5A1, COL5A2, COL5A3, COL6A1, COL6A2, COL6A3, COL7A1, COL8A1, COL9A1, COL9A3, COLEC11, COLEC12, COMP, COPG1, COPZ2, CORIN, CORO2B, CORO6, COX4I2, COX6A2, COX6B2, COX7B2, COX8C, CP, CPA1, CPA2, CPA3, CPB1, CPE, CPEB4, CPLX1, CPLX3, CPM, CPNE3, CPNE4, CPNE5, CPNE6, CPPED1, CPQ, CPS1, CPT1A
18. CPT1B, CPXM1, CR2, CRABP1, CRACR2B, CRB1, CRB2, CREB1, CREB3L1, CREB3L2, CREB3L3, CREB3L4, CREB5, CREBRF, CRELD2, CREM, CRH, CRHBP, CRHR1, CRIPTO, CRISP2, CRLF1, CRLF2, CRLS1, CRMP1, CROCC, CROT, CRP, CRTAC1, CRX, CRYAB, CRYBA1, CRYBA2, CRYGN, CRYL1, CRYM, CSDC2, CSF1R, CSF2, CSF2RB, CSF3, CSF3R, CSN1S1, CSN2, CSN3, CSPG4, CSPG5, CSPP1, CSRNP1, CSRP3
19. CST7, CST8, CST9, CSTA, CSTB, CTH, CTHRC1, CTLA4, CTNNAL1, CTNNB1, CTNND1, CTNS, CTRB1, CTRB2, CTRC, CTSA, CTSD, CTSE, CTSG, CTSH, CTSK, CTSS, CTSW, CTTNBP2, CTXN2, CTXN3, CUL5, CUX2, CWC22, CWH43, CX3CL1, CX3CR1, CXCL1, CXCL10, CXCL12, CXCL14, CXCL16, CXCL17, CXCL2, CXCL3, CXCL6, CXCL8, CXCR1, CXCR2, CXCR3, CXCR4, CXCR5, CXCR6, CYB561, CYBA
20. CYBB, CYBRD1, CYCS, CYFIP1, CYGB, CYP11A1, CYP11B2, CYP17A1, CYP19A1, CYP1A1, CYP1A2, CYP1B1, CYP24A1, CYP26B1, CYP27A1, CYP27B1, CYP2A6, CYP2A7, CYP2B6, CYP2C19, CYP2C8, CYP2C9, CYP2D6, CYP2E1, CYP2S1, CYP2U1, CYP3A4, CYP3A7, CYP4B1, CYP7A1, CYSLTR1, CYTH3, CYTH4, CYTIP, CYTL1, DAB1, DAB2, DACH1, DACT1, DAO, DAPL1, DAPP1, DAZL, DBH, DBI, DBNDD2, DBX1, DCAF12, DCAF7, DCDC2
21. DCLK1, DCLK3, DCN, DCSTAMP, DCT, DCTN1, DCX, DDC, DDN, DDR1, DDR2, DDX3Y, DDX4, DEFA1B, DEFA3, DEFA5, DEFA6, DEFB1, DEGS2, DENND5B, DEPTOR, DERL3, DES, DGAT1, DGAT2, DGKA, DGKB, DGKH, DGKI, DGKZ, DHCR24, DHCR7, DHH, DHRS3, DIABLO, DIAPH2, DIO1, DIO2, DIO3, DIPK1B, DISP2, DKK1, DKK3, DKKL1, DLG4, DLGAP1, DLK1, DLL1, DLL3, DLL4
22. DLX1, DLX2, DLX3, DLX5, DMBT1, DMC1, DMD, DMKN, DMPK, DMRT1, DMRT2, DMRTB1, DNAAF1, DNAH12, DNAH6, DNAJB14, DNAJB3, DNAJC6, DNASE1L3, DNASE2B, DNER, DNM3, DNMT3B, DNPH1, DNTT, DOC2B, DOCK1, DOCK2, DOCK5, DOCK8, DOK2, DOK3, DPEP1, DPF1, DPP10, DPP4, DPP7, DPPA2, DPPA3, DPPA4, DPPA5, DPT, DPY19L1, DPYSL5, DRAM1, DRAXIN, DRC12, DRD2, DRD3, DRD4
23. DSC3, DSG2, DSG4, DTD1, DTX1, DUOXA2, DUSP1, DUSP14, DUSP15, DUSP2, DUSP23, DUSP26, DUSP4, DUSP5, DUSP8, DUSP9, DYNC1I1, DYNC2I1, DYNLRB2, DYNLT1, DYRK1A, DYSF, DZANK1, E2F8, EAF2, EBF1, EBF2, EBF3, ECE1, ECM1, ECSCR, ECT2, EDARADD, EDEM1, EDEM2, EDIL3, EDN1, EDN3, EDNRA, EDNRB, EDRF1, EFCAB10, EFEMP1, EFNA2, EFNA3, EFNA5, EFNB1, EFNB2, EFNB3, EGF
24. EGFL6, EGFL7, EGFL8, EGFR, EGLN3, EGR1, EGR3, EGR4, EHD2, EHD3, EHD4, EHF, EID2, ELANE, ELAVL3, ELF1, ELF3, ELF5, ELK3, ELMO1, ELMOD3, ELN, ELOVL2, ELOVL3, ELOVL7, EMC2, EMC7, EMCN, EMID1, EMILIN1, EMILIN2, EML1, EML2, EML5, EMP1, EMP2, EMX1, EMX2, EN1, ENAH, ENC1, ENDOD1, ENG, ENKUR, ENO2, ENO3, ENPEP, ENPP1, ENPP2, ENPP3
25. ENPP4, ENPP5, ENPP6, ENTPD1, ENTPD2, ENTPD5, ENTREP3, EOMES, EPAS1, EPB41, EPB41L2, EPB41L4B, EPB41L5, EPB42, EPCAM, EPDR1, EPHA3, EPHA4, EPHA7, EPHB1, EPHB2, EPHB4, EPHX1, EPHX2, EPN2, EPO, EPOR, EPPK1, EPS8, EPSTI1, EPX, ERAS, ERBB2, ERBB4, ERC2, ERCC1, ERG, ERMAP, ERMN, ERN1, ERO1A, ERVFRD-1, ESAM, ESM1, ESPN, ESR1, ESRP1, ESRRB, ESRRG, ESYT3
26. ETF1, ETS1, ETV1, ETV2, ETV5, ETV6, EVC2, EVX1, EVX2, EXO1, EXT1, EYA1, EYA4, EZH1, EZH2, EZR, F10, F11R, F13A1, F2R, F2RL1, F5, F7, F8, FA2H, FABP1, FABP2, FABP4, FABP5, FABP6, FABP7, FABP9, FADS1, FADS2, FAH, FAHD1, FAIM, FAM110A, FAM124A, FAM131C, FAM161A, FAM167B, FAM181B, FAM216B, FAM229A, FAM81A, FAP, FAR2, FAS, FASLG
27. FASN, FAT1, FAT3, FAXDC2, FBLN2, FBLN5, FBLN7, FBN1, FBP1, FBP2, FBXO11, FBXO15, FBXO32, FBXO33, FBXO44, FBXO7, FBXO9, FBXW11, FBXW7, FCER1A, FCER2, FCGBP, FCGR1A, FCGR2A, FCGR2B, FCGR3A, FCGR3B, FCHSD2, FCMR, FCN1, FCN2, FCN3, FCRL2, FCRLA, FECH, FERMT1, FERMT3, FETUB, FEV, FEZF2, FFAR1, FFAR2, FFAR3, FFAR4, FGA, FGB, FGD2, FGD5, FGF1, FGF10
28. FGF12, FGF13, FGF18, FGF2, FGF23, FGF4, FGF5, FGF7, FGFBP2, FGFR1, FGFR2, FGFR3, FGFR4, FGG, FGL1, FGL2, FGR, FHL1, FHL2, FHL5, FIBIN, FIGN, FILIP1, FILIP1L, FKBP10, FKBP11, FKBP1B, FKBP5, FKBP6, FKBP7, FLG, FLI1, FLNA, FLNC, FLOT2, FLRT1, FLRT3, FLT1, FLT3, FLT4, FLYWCH1, FMNL1, FMO1, FMO2, FMO5, FMOD, FN1, FOLR1, FOLR2, FOS
29. FOSB, FOSL1, FOSL2, FOXA1, FOXA2, FOXA3, FOXC1, FOXC2, FOXD1, FOXD2, FOXD3, FOXE1, FOXF1, FOXF2, FOXI1, FOXJ1, FOXK1, FOXL2, FOXM1, FOXN4, FOXO1, FOXO4, FOXP1, FOXP3, FOXP4, FOXQ1, FPR1, FRAS1, FRK, FRMD3, FRRS1L, FRYL, FRZB, FSD1, FSHB, FSHR, FST, FSTL1, FSTL3, FSTL5, FTL, FUOM, FUT4, FUT9, FXYD2, FXYD3, FXYD4, FXYD5, FXYD7, FYN
30. FZD1, FZD2, FZD4, FZD6, FZD7, G0S2, G6PC1, G6PC2, G6PD, GABBR1, GABBR2, GABRA1, GABRA4, GABRA5, GABRB3, GABRG2, GABRP, GAD1, GAD2, GADD45B, GADL1, GAL, GALC, GALNT12, GALNT14, GALNT5, GALNT6, GALNT9, GALNTL5, GALNTL6, GAMT, GAP43, GAPDH, GAPDHS, GARIN5A, GAS6, GASK1B, GAST, GATA1, GATA2, GATA3, GATA4, GATA5, GATA6, GBA2, GBP1, GBP2, GC, GCDH, GCG
31. GCGR, GCK, GCLC, GCM1, GCM2, GCNA, GCNT2, GDA, GDAP1, GDF10, GDF15, GDF3, GDF5, GDNF, GDPD3, GEM, GFAP, GFI1, GFI1B, GFRA1, GFRA2, GFRA3, GFY, GGH, GGNBP1, GGT1, GGT6, GGT7, GH1, GHR, GHRL, GHRLOS, GHSR, GIMAP1, GIMAP2, GIMAP4, GIMAP5, GIP, GJA1, GJA4, GJA5, GJB1, GJB2, GJB3, GJB4, GJB6, GJC1, GJC2, GJC3, GJD2
32. GKAP1, GKN1, GKN2, GLI1, GLI3, GLP1R, GLP2R, GLS, GLS2, GLUL, GLYAT, GLYCAM1, GMPPA, GNAI1, GNAI2, GNAL, GNAT3, GNAZ, GNB3, GNB4, GNG11, GNG13, GNG2, GNG4, GNG7, GNGT1, GNGT2, GNL3, GNL3L, GNLY, GNRHR, GOLGA7B, GOLIM4, GOLPH3, GOLT1A, GP1BA, GP1BB, GP2, GP5, GP9, GPA33, GPAT4, GPATCH8, GPBAR1, GPC3, GPC4, GPC5-AS1, GPER1, GPHN, GPIHBP1
33. GPM6A, GPNMB, GPR119, GPR132, GPR162, GPR17, GPR171, GPR179, GPR18, GPR182, GPR183, GPR22, GPR25, GPR34, GPR37, GPR37L1, GPR50, GPR55, GPR62, GPR68, GPR88, GPRASP2, GPRC5A, GPRC5B, GPRC6A, GPSM1, GPX1, GPX2, GRAMD1C, GRAP2, GRB14, GREM1, GRIA1, GRIA3, GRIA4, GRID2, GRIK2, GRIN1, GRIN2B, GRIN2D, GRIN3A, GRIP1, GRK2, GRM1, GRM3, GRM4, GRM5, GRM6, GRM8, GRP
34. GRSF1, GRWD1, GSC, GSG1, GSN, GSTA1, GSTA2, GSTA3, GSTA4, GSTM3, GSTM5, GSTZ1, GTSF1, GUCA2A, GUCA2B, GULP1, GUSBP11, GXYLT2, GYPA, GYPB, GYPC, GZMA, GZMB, GZMH, GZMK, GZMM, H1-3, H1-7, H1-9P, H19, H2AB1, H2AC4, H2AC6, H2AX, H2AZ1, H2BC12, H2BC21, H2BC7, H3C11, H6PD, HAAO, HAL, HAMP, HAND1, HAND2, HAP1, HAPLN1, HAPLN2, HAR1A, HAS1
35. HAS2, HAVCR1, HAVCR2, HBA2, HBB, HBD, HBEGF, HBG1, HBG2, HBM, HCK, HCN1, HDAC11, HDAC6, HDC, HEBP2, HEMGN, HEPACAM, HEPACAM2, HES1, HES5, HEXA, HEXIM1, HEY1, HEY2, HEYL, HFE, HGD, HGF, HHEX, HHIP, HIF1A, HIGD1B, HILPDA, HIP1R, HIRIP3, HIVEP2, HIVEP3, HJURP, HK2, HLA-A, HLA-B, HLA-C, HLA-DMA, HLA-DMB, HLA-DOB, HLA-DPA1, HLA-DPB1, HLA-DQA1, HLA-DQA2
36. HLA-DQB1, HLA-DQB2, HLA-DRA, HLA-DRB1, HLA-DRB5, HLA-G, HLF, HLX, HMBOX1, HMBS, HMG20A, HMGA1, HMGA2, HMGB2, HMGB3, HMGB4, HMGCS1, HMGCS2, HMMR, HMOX1, HMOX2, HNF1B, HNF4A, HNMT, HOMER2, HOOK1, HOPX, HOXA5, HOXB4, HOXB5, HOXC10, HOXC13, HOXC4, HOXC6, HOXC8, HOXC9, HOXD8, HP, HPCA, HPCAL4, HPGD, HPGDS, HPR, HRH1, HRH2, HS2ST1, HS3ST1, HS3ST3A1, HS6ST2, HSD11B1
37. HSD11B2, HSD17B1, HSD17B3, HSD3B1, HSPA12A, HSPA13, HSPA2, HSPB1, HSPB6, HSPB7, HSPB8, HSPB9, HSPBAP1, HSPG2, HTATSF1, HTR1B, HTR2C, HTR3A, HTRA1, HTRA2, HVCN1, HYAL2, IAPP, IBSP, ICAM1, ICAM2, ICAM3, ICAM5, ICOS, ID1, ID2, ID3, ID4, IDO1, IDS, IFI16, IFI27, IFI30, IFI44, IFIT1, IFIT3, IFITM1, IFITM3, IFNA10, IFNAR2, IFNG, IFT43, IFT74, IGBP1, IGF1
38. IGF1R, IGF2, IGF2BP3, IGFBP1, IGFBP2, IGFBP3, IGFBP5, IGFBP6, IGFBP7, IGFBPL1, IGHA1, IGHA2, IGHD, IGHE, IGHG1, IGHG2, IGHG3, IGHG4, IGHM, IGKC, IGLC1, IGLC2, IGLC3, IGLC7, IGLL1, IGLON5, IGLV3-1, IGSF1, IGSF21, IHH, IKZF1, IKZF2, IL10, IL10RA, IL11RA, IL12RB1, IL12RB2, IL13, IL13RA1, IL16, IL17A, IL17F, IL17RA, IL17RB, IL17RE, IL18R1, IL1A, IL1B, IL1R1, IL1R2
39. IL1RL1, IL1RN, IL2, IL21, IL21R, IL22, IL23A, IL24, IL25, IL2RA, IL2RB, IL2RG, IL32, IL33, IL34, IL3RA, IL4, IL4R, IL5, IL5RA, IL6, IL6R, IL6ST, IL7, IL7R, IL9, ILDR2, ILK, IMPDH1, INA, INAFM1, INAFM2, INCENP, INF2, INHA, INHBA, INHBB, INMT, INPP4B, INS, INSC, INSL3, INSL5, INSR, INSRR, INSYN2A, INTS6, IQCF1, IQCF3, IQCG
40. IQGAP2, IQSEC1, IRAG1, IRAG2, IRAK3, IRF2, IRF3, IRF4, IRF5, IRF6, IRF7, IRF8, IRX1, IRX2, IRX3, IRX5, IRX6, ISCA1, ISG15, ISG20, ISL1, ISL2, ISOC1, ISX, ITGA1, ITGA2, ITGA2B, ITGA3, ITGA4, ITGA5, ITGA6, ITGA7, ITGA8, ITGA9, ITGAE, ITGAL, ITGAM, ITGAV, ITGAX, ITGB1, ITGB2, ITGB3, ITGB4, ITGB5, ITGB6, ITGB7, ITGB8, ITGBL1, ITIH3, ITIH5
41. ITK, ITLN1, ITM2B, ITM2C, ITPR2, ITPR3, IVL, IYD, IZUMO1R, JAG1, JAK2, JAKMIP1, JAML, JAZF1, JCHAIN, JPH2, JPH3, JUNB, KANK1, KAT2B, KAZALD1, KCNA1, KCNA2, KCNA3, KCNA5, KCNAB1, KCNAB2, KCNB1, KCNB2, KCNC1, KCNC2, KCNC4, KCND2, KCND3, KCNE1, KCNE2, KCNE3, KCNG2, KCNH2, KCNH7, KCNIP2, KCNIP3, KCNJ1, KCNJ10, KCNJ11, KCNJ16, KCNJ2, KCNJ6, KCNJ8, KCNK1
42. KCNK16, KCNK3, KCNK9, KCNMA1, KCNMB1, KCNN2, KCNN4, KCNQ1, KCNQ2, KCNQ3, KCNQ5, KCNT1, KCTD8, KDELR3, KDM3A, KDR, KEL, KHDC3L, KHK, KIF13B, KIF15, KIF1C, KIF20B, KIF23, KIF2B, KIF5B, KIF6, KIF9, KIFBP, KIR2DL1, KIR3DL1, KISS1, KIT, KITLG, KL, KLC2, KLF1, KLF15, KLF2, KLF3, KLF4, KLF5, KLF6, KLF9, KLHDC4, KLHDC8A, KLHL2, KLHL3, KLHL41, KLHL5
43. KLHL6, KLK1, KLK10, KLK3, KLK6, KLK8, KLRB1, KLRC1, KLRC2, KLRD1, KLRF1, KLRG1, KLRK1, KMO, KMT2C, KMT5A, KPNA4, KPRP, KRT1, KRT10, KRT13, KRT14, KRT15, KRT16, KRT17, KRT18, KRT19, KRT2, KRT20, KRT23, KRT3, KRT36, KRT37, KRT4, KRT5, KRT6A, KRT6B, KRT7, KRT8, KRT81, KRT84, KRT86, KRTCAP3, L1CAM, L1TD1, LAD1, LAG3, LAIR1, LAIR2, LAMA2
44. LAMA3, LAMA5, LAMB1, LAMB2, LAMB3, LAMC1, LAMC2, LAMC3, LAMP3, LAMP5, LAPTM5, LARP1B, LAS1L, LAT, LATS2, LBP, LCAT, LCK, LCN2, LCORL, LCT, LDB1, LDB2, LDB3, LDHC, LDOC1, LEF1, LELP1, LEP, LEPR, LGALS12, LGALS2, LGALS3, LGALS4, LGALS7B, LGALS8, LGI4, LGR4, LGR5, LGR6, LHB, LHCGR, LHFPL3, LHFPL5, LHX1, LHX2, LHX3, LHX5, LHX6, LHX8